Organism: Mus musculus

Receptors in cell-cell communication lists:
- NONE: listed by Yuzwa 2016

Ligand: Gap43
Protein name: Neuromodulin